# Transferred to 2.3.3.8
EC 4.1.3.8
Class: Lyases > Carbon-carbon lyases > Oxo-acid-lyases

Comment:
  Transferred entry: ATP citrate (pro-S)-lyase. Now EC 2.3.3.8, ATP citrate synthase

History:
  EC 4.1.3.8 created 1965, modified 1986, deleted 2002
